Selenium micronutrient network (part 2 of 2)
Organism: Bos taurus. WikiPathways WP3257.
This pathway was inferred from Homo sapiens pathway WP15_96318] with a 81.0% conversion rate.
Classified as: selenoamino acid metabolic pathway; classic metabolic pathway

- Nava VE et al. (2000) Functional characterization of human sphingosine kinase-1. FEBS Lett. PMID 10802064
- Setty BN et al. (1985) Formation of 11-hydroxyeicosatetraenoic acid and 15-hydroxyeicosatetraenoic acid in human umbilical arteries is catalyzed by cyclooxygenase. Biochim Biophys Acta. PMID 3918580
- Gladyshev VN et al. (1998) A new human selenium-containing protein. Purification, characterization, and cDNA sequence. J Biol Chem. PMID 9535873
- Waterham HR et al. (2001) Mutations in the 3beta-hydroxysterol Delta24-reductase gene cause desmosterolosis, an autosomal recessive disorder of cholesterol biosynthesis. Am J Hum Genet. PMID 11519011
- Wu C et al. (2009) Should D-dimer testing be used to predict the risk of recurrence after discontinuation of anticoagulant therapy for a first unprovoked episode of venous thromboembolism? Pol Arch Med Wewn. PMID 19413181
- Schaap D et al. (1990) Purification, cDNA-cloning and expression of human diacylglycerol kinase. FEBS Lett. PMID 2175712
- Deo AK et al. (2008) Identification of human hepatic cytochrome p450 enzymes involved in the biotransformation of cholic and chenodeoxycholic acid. Drug Metab Dispos. PMID 18583509
- Huijghebaert SM et al. (1986) Influence of the amino acid moiety on deconjugation of bile acid amidates by cholylglycine hydrolase or human fecal cultures. J Lipid Res. PMID 2876046
- Goriely S et al. (2006) Interferon regulatory factor 3 is involved in Toll-like receptor 4 (TLR4)- and TLR3-induced IL-12p35 gene activation. Blood. PMID 16219795
- Kraveka JM et al. (2007) Involvement of dihydroceramide desaturase in cell cycle progression in human neuroblastoma cells. J Biol Chem. PMID 17283068
- Watanabe K (2002) Prostaglandin F synthase. Prostaglandins Other Lipid Mediat. PMID 12432932
- Serhan CN (1997) Lipoxins and novel aspirin-triggered 15-epi-lipoxins (ATL): a jungle of cell-cell interactions or a therapeutic opportunity? Prostaglandins. PMID 9112289
- Korotkov KV et al. (2002) Mammalian selenoprotein in which selenocysteine (Sec) incorporation is supported by a new form of Sec insertion sequence element. Mol Cell Biol. PMID 11839807
- Goldstein JL et al. (1973) Familial hypercholesterolemia: identification of a defect in the regulation of 3-hydroxy-3-methylglutaryl coenzyme A reductase activity associated with overproduction of cholesterol. Proc Natl Acad Sci U S A. PMID 4355366
- Niwa Y et al. (1986) Phospholipid transmethylation and choline phosphotransferase in microsomal fraction of human diseased liver. J Hepatol. PMID 3013986
- Izzo AA et al. (2009) Basal and Fasting/Refeeding-regulated Tissue Levels of Endogenous PPAR-alpha Ligands in Zucker Rats. Obesity (Silver Spring). PMID 19521349
- Witkowska AM et al. (2003) A study on soluble intercellular adhesion molecule-1 and selenium in patients with rheumatoid arthritis complicated by vasculitis. Clin Rheumatol. PMID 14677018
- Schnurr K et al. (1996) The selenoenzyme phospholipid hydroperoxide glutathione peroxidase controls the activity of the 15-lipoxygenase with complex substrates and preserves the specificity of the oxygenation products. J Biol Chem. PMID 8617728
- Ferguson AD et al. (2006) NMR structures of the selenoproteins Sep15 and SelM reveal redox activity of a new thioredoxin-like family. J Biol Chem. PMID 16319061
- Ghosh J et al. (1998) Inhibition of arachidonate 5-lipoxygenase triggers massive apoptosis in human prostate cancer cells. Proc Natl Acad Sci U S A. PMID 9789062
- Gao Y et al. (2004) Regulation of the selenoprotein SelS by glucose deprivation and endoplasmic reticulum stress - SelS is a novel glucose-regulated protein. FEBS Lett. PMID 15063746
- Shimojo T et al. (1976) Sphingolipid base metabolism. Stereospecific uptake of proton in the enzymatic conversion of sphinganine 1-phosphate to ethanolamine 1-phosphate. J Biol Chem. PMID 932041
- Bender DA (1983) Biochemistry of tryptophan in health and disease. Mol Aspects Med. PMID 6371429
- Mamalakis G et al. (1998) Anxiety and adipose essential fatty acid precursors for prostaglandin E1 and E2. J Am Coll Nutr. PMID 9627909
- Nilsson A et al. (2006) Absorption and lipoprotein transport of sphingomyelin. J Lipid Res. PMID 16251722
- Kainou T et al. (1999) Identification of the GGPS1 genes encoding geranylgeranyl diphosphate synthases from mouse and human. Biochim Biophys Acta. PMID 10101267
- Janciauskiene S et al. (1998) Inflammation, antichymotrypsin, and lipid metabolism: autogenic etiology of Alzheimer's disease. Bioessays. PMID 10048303
- Murakami M et al. (2002) Prostaglandin E synthase. Prostaglandins Other Lipid Mediat. PMID 12432931
- Horrobin DF (1993) Fatty acid metabolism in health and disease: the role of delta-6-desaturase. Am J Clin Nutr. PMID 8386433
- Huwyler J et al. (1991) Transformation of 5-hydroperoxyeicosatetraenoic acid into dihydroxy- and cysteinyl-leukotrienes by rat hepatocytes: effects of glutathione. Mol Pharmacol. PMID 1848655
- Traber MG (2007) Vitamin E regulatory mechanisms. Annu Rev Nutr. PMID 17439363
- Franken PA et al. (1992) Purification and characterization of a mutant human platelet phospholipase A2 expressed in Escherichia coli. Cleavage of a fusion protein with cyanogen bromide. Eur J Biochem. PMID 1730245
- Magni G et al. (2004) Enzymology of NAD+ homeostasis in man. Cell Mol Life Sci. PMID 14704851
- Schwarz M et al. (2000) The bile acid synthetic gene 3beta-hydroxy-Delta(5)-C(27)-steroid oxidoreductase is mutated in progressive intrahepatic cholestasis. J Clin Invest. PMID 11067870
- Denis D et al. (1982) Synthesis and biological activities of leukotriene F4 and leukotriene F4 sulfone Prostaglandins.. PMID 6300970
- Johnson KR et al. (2003) Role of human sphingosine-1-phosphate phosphatase 1 in the regulation of intra- and extracellular sphingosine-1-phosphate levels and cell viability. J Biol Chem. PMID 12815058
- Bütikofer P et al. (1993) Generation of phosphatidic acid during calcium-loading of human erythrocytes. Evidence for a phosphatidylcholine-hydrolyzing phospholipase D. Eur J Biochem. PMID 8386626
- Hansel A et al. (2005) Heterogeneity and function of mammalian MSRs: enzymes for repair, protection and regulation. Biochim Biophys Acta. PMID 15680232
- Klebanoff SJ (2005) Myeloperoxidase: friend and foe. J Leukoc Biol. PMID 15689384
- Chen D et al. (2006) Identification and functional characterization of hCLS1, a human cardiolipin synthase localized in mitochondria. Biochem J. PMID 16716149
- Labunskyy VM et al. (2007) The Sep15 protein family: roles in disulfide bond formation and quality control in the endoplasmic reticulum. IUBMB Life. PMID 17365173
- Needleman P et al. (1979) Triene prostaglandins: prostacyclin and thromboxane biosynthesis and unique biological properties. Proc Natl Acad Sci U S A. PMID 218223
- Hasan UA et al. (2007) Cell proliferation and survival induced by Toll-like receptors is antagonized by type I IFNs. Proc Natl Acad Sci U S A. PMID 17463087
- Peters-Golden M et al. (2003) 5-lipoxygenase and FLAP. Prostaglandins Leukot Essent Fatty Acids. PMID 12895592
- Bianco AC et al. (2006) Deiodinases: implications of the local control of thyroid hormone action. J Clin Invest. PMID 17016550
- Faust JR et al. (1979) Squalene synthetase activity in human fibroblasts: regulation via the low density lipoprotein receptor. Proc Natl Acad Sci U S A. PMID 228272
- Steinbrenner H et al. (2009) Protection against reactive oxygen species by selenoproteins. Biochim Biophys Acta. PMID 19268692
- Lee WH et al. (2008) Structure-activity relationships of human AKR-type oxidoreductases involved in bile acid synthesis: AKR1D1 and AKR1C4. Mol Cell Endocrinol. PMID 19013211
- Smith WL et al. (2001) Why there are two cyclooxygenase isozymes. J Clin Invest. PMID 11413152
- Lykidis A et al. (1997) The role of CDP-diacylglycerol synthetase and phosphatidylinositol synthase activity levels in the regulation of cellular phosphatidylinositol content. J Biol Chem. PMID 9407135
- Grumolato L et al. (2008) Selenoprotein T is a PACAP-regulated gene involved in intracellular Ca2+ mobilization and neuroendocrine secretion. FASEB J. PMID 18198219
- Waterham HR et al. (1998) Smith-Lemli-Opitz syndrome is caused by mutations in the 7-dehydrocholesterol reductase gene. Am J Hum Genet. PMID 9683613
- Lewis GF et al. (2005) New insights into the regulation of HDL metabolism and reverse cholesterol transport. Circ Res. PMID 15976321
- Lavie CJ et al. (2009) Omega-3 polyunsaturated fatty acids and cardiovascular diseases. J Am Coll Cardiol. PMID 19660687
- Bowser PA et al. (1978) Sphingomyelinase in pig and human epidermis. J Invest Dermatol. PMID 25935
- Draus E et al. (1990) Isolation and characterization of the human liver ethanolamine kinase. Biochim Biophys Acta. PMID 2167130
- Okuma M et al. (1973) Enzymic studies on phosphatidic acid synthesis in human platelets. Blood. PMID 4690137
- Whanger PD (2000) Selenoprotein W: a review. Cell Mol Life Sci. PMID 11215511
- Schafer BL et al. (1992) Molecular cloning of human mevalonate kinase and identification of a missense mutation in the genetic disease mevalonic aciduria. J Biol Chem. PMID 1377680
- Guimarães MJ et al. (1996) Identification of a novel selD homolog from eukaryotes, bacteria, and archaea: is there an autoregulatory mechanism in selenocysteine metabolism? Proc Natl Acad Sci U S A. PMID 8986768
- Jakobsson A et al. (2006) Fatty acid elongases in mammals: their regulation and roles in metabolism. Prog Lipid Res. PMID 16564093
- Evans P et al. (1999) Free radicals and hearing. Cause, consequence, and criteria. Ann N Y Acad Sci. PMID 10842581
- Imai H et al. (1998) Suppression of leukotriene formation in RBL-2H3 cells that overexpressed phospholipid hydroperoxide glutathione peroxidase. J Biol Chem. PMID 9442035
- Ho TC et al. (2008) 15-deoxy-Delta(12,14)-prostaglandin J2 induces vascular endothelial cell apoptosis through the sequential activation of MAPKS and p53. J Biol Chem. PMID 18718914
- Schöneich C (2005) Methionine oxidation by reactive oxygen species: reaction mechanisms and relevance to Alzheimer's disease. Biochim Biophys Acta. PMID 15680219
- Bose R et al. (2000) Measurement of ceramide synthase activity. Methods Enzymol. PMID 10914032
- Bakovic M et al. (2007) Metabolic and molecular aspects of ethanolamine phospholipid biosynthesis: the role of CTP:phosphoethanolamine cytidylyltransferase (Pcyt2). Biochem Cell Biol. PMID 17612623
- Doo YC et al. (2005) Associations between C-reactive protein and circulating cell adhesion molecules in patients with unstable angina undergoing coronary intervention and their clinical implication. Clin Cardiol. PMID 15704532
- Pyne S et al. (2000) Sphingosine 1-phosphate signalling in mammalian cells. Biochem J. PMID 10880336
- Esmon CT (2000) Does inflammation contribute to thrombotic events? Haemostasis. PMID 11251339
- Antonenkov VD et al. (1997) Substrate specificities of 3-oxoacyl-CoA thiolase A and sterol carrier protein 2/3-oxoacyl-CoA thiolase purified from normal rat liver peroxisomes. Sterol carrier protein 2/3-oxoacyl-CoA thiolase is involved in the metabolism of 2-methyl-branched fatty acids and bile acid intermediates. J Biol Chem. PMID 9325339
- Momoi T et al. (1982) Substrate-specificities of acid and alkaline ceramidases in fibroblasts from patients with Farber disease and controls. Biochem J. PMID 6814427
- Spassieva S et al. . PMID 16951403
- Kovacs E (2005) The serum levels of soluble intercellular adhesion molecule-1 (sICAM-1) and soluble gp130 (sgp130) in different tumour stages. Correlation between the two parameters in progression of malignancy. Biomed Pharmacother. PMID 16202558
- Weisel JW (2005) Fibrinogen and fibrin. Adv Protein Chem. PMID 15837518
- Baumruker T et al. (2005) The role of sphingosine and ceramide kinases in inflammatory responses. Immunol Lett. PMID 15585321
- Pedretti A et al. (2008) Homology modelling of human DHCR24 (seladin-1) and analysis of its binding properties through molecular docking and dynamics simulations. Steroids. PMID 18394665
- Remoli ME et al. (2007) NF-{kappa}B is required for STAT-4 expression during dendritic cell maturation. J Leukoc Biol. PMID 17046972
- Sakurai T et al. (1996) Phospholipase A(2) activity in non-glycated and glycated low density lipoproteins. Biochim Biophys Acta. PMID 8652655
- Burk RF et al. (2003) Selenoprotein metabolism and function: evidence for more than one function for selenoprotein P. J Nutr. PMID 12730456
- Johnsen IB et al. (2006) Toll-like receptor 3 associates with c-Src tyrosine kinase on endosomes to initiate antiviral signaling. EMBO J. PMID 16858407
- Hahn FM et al. (1996) Human isopentenyl diphosphate: dimethylallyl diphosphate isomerase: overproduction, purification, and characterization. Arch Biochem Biophys. PMID 8806705
- Packer L et al. (1995) alpha-Lipoic acid as a biological antioxidant. Free Radic Biol Med. PMID 7649494
- Kamagate A et al. (2008) FoxO1 integrates insulin signaling to VLDL production. Cell Cycle. PMID 18927507
- Tomohiro S et al. (2008) Purification and characterization of human phosphatidylserine synthase 1 and 2. Biochem J. PMID 19014349
- Houssa B et al. (1997) Cloning of a novel human diacylglycerol kinase (DGKtheta) containing three cysteine-rich domains, a proline-rich region, and a pleckstrin homology domain with an overlapping Ras-associating domain. J Biol Chem. PMID 9099683
- Taki T et al. (1981) Phospholipase D from rat brain. Methods Enzymol. PMID 7278682
- Yamauchi Y et al. (2007) Plasma membrane rafts complete cholesterol synthesis by participating in retrograde movement of precursor sterols. J Biol Chem. PMID 17916561
- Saavedra WF et al. (2002) Imbalance between xanthine oxidase and nitric oxide synthase signaling pathways underlies mechanoenergetic uncoupling in the failing heart. Circ Res. PMID 11861418
- Erickson SK et al. (1981) Cholesterol 7 alpha-hydroxylase from human liver: partial purification and reconstruction into defined phospholipid-cholesterol vesicles. J Lipid Res. PMID 7288293
- Neumann D et al. (2007) The death domain of IRAK-1: an oligomerization domain mediating interactions with MyD88, Tollip, IRAK-1, and IRAK-4. Biochem Biophys Res Commun. PMID 17276401
- Powis G et al. (2001) Properties and biological activities of thioredoxins. Annu Rev Pharmacol Toxicol. PMID 11264458
- Ye Y et al. (2004) A membrane protein complex mediates retro-translocation from the ER lumen into the cytosol. Nature. PMID 15215856
- Ahlberg J et al. (1979) Hepatic cholesterol metabolism in normo- and hyperlipidemic patients with cholesterol gallstones. J Lipid Res. PMID 374662
- Hoey L et al. (2009) Studies of biomarker responses to intervention with vitamin B-12: a systematic review of randomized controlled trials. Am J Clin Nutr. PMID 19403638
- Yang P et al. (2004) Formation and antiproliferative effect of prostaglandin E(3) from eicosapentaenoic acid in human lung cancer cells. J Lipid Res. PMID 14993240
- Cheng JB et al. (2003) Molecular genetics of 3beta-hydroxy-Delta5-C27-steroid oxidoreductase deficiency in 16 patients with loss of bile acid synthesis and liver disease. J Clin Endocrinol Metab. PMID 12679481
- Isseroff RR et al. . PMID 2448410
- Miyazaki M et al. (2008) Impaired cytokine response in myeloid dendritic cells in chronic hepatitis C virus infection regardless of enhanced expression of Toll-like receptors and retinoic acid inducible gene-I. J Med Virol. PMID 18428149
- Hosaka K et al. (1992) Cloning of a human choline kinase cDNA by complementation of the yeast cki mutation. FEBS Lett. PMID 1618328
- Cipollone F et al. (2008) Cyclooxygenase and prostaglandin synthases in atherosclerosis: recent insights and future perspectives. Pharmacol Ther. PMID 18420277
- Bills TK et al. (1977) Selective release of archidonic acid from the phospholipids of human platelets in response to thrombin. J Clin Invest. PMID 874074
- Zamocky M et al. (2008) Evolution of catalases from bacteria to humans. Antioxid Redox Signal. PMID 18498226
- Molnar J et al. (2008) Serum selenium concentrations correlate significantly with inflammatory biomarker high-sensitive CRP levels in Hungarian gestational diabetic and healthy pregnant women at mid-pregnancy. Biol Trace Elem Res. PMID 17960332
- Lund EG et al. (1998) cDNA cloning of mouse and human cholesterol 25-hydroxylases, polytopic membrane proteins that synthesize a potent oxysterol regulator of lipid metabolism. J Biol Chem. PMID 9852097
- Chen Y et al. (1998) Expression and characterization of human group V phospholipase A2. Biochim Biophys Acta. PMID 9767110
- Finkelstein JD (1998) The metabolism of homocysteine: pathways and regulation. Eur J Pediatr. PMID 9587024
- Scheurig AC et al. (2008) Association between the intake of vitamins and trace elements from supplements and C-reactive protein: results of the MONICA/KORA Augsburg study. Eur J Clin Nutr. PMID 17311055
- Nitahara Y et al. (1999) Purification and characterization of rat sterol 14-demethylase P450 (CYP51) expressed in Escherichia coli. J Biochem. PMID 10544287
- Yamashita S et al. (1973) Acyl-donor specificities of partially purified 1-acylglycerophosphate acyltransferase, 2-acylglycerophosphate acyltransferase and 1-acylglycerophosphorylcholine acyltransferase from rat-liver microsomes. Eur J Biochem. PMID 4774123
- Yamaoka S et al. (2004) Expression cloning of a human cDNA restoring sphingomyelin synthesis and cell growth in sphingomyelin synthase-defective lymphoid cells. J Biol Chem. PMID 14976195
- Hink HU et al. (2002) Peroxidase properties of extracellular superoxide dismutase: role of uric acid in modulating in vivo activity. Arterioscler Thromb Vasc Biol. PMID 12231557
- Leonard S et al. (1986) Localization of the gene encoding 3-hydroxy-3-methylglutaryl-coenzyme A synthase to human chromosome 5. Proc Natl Acad Sci U S A. PMID 2870496
- Hesse-Bähr K et al. (2000) The influence of the cytokines Il-1beta and INFgamma on the expression of selenoproteins in the human hepatocarcinoma cell line HepG2. Biofactors. PMID 10705969
- Correa-Cerro LS et al. (2005) 3beta-hydroxysterol Delta7-reductase and the Smith-Lemli-Opitz syndrome. Mol Genet Metab. PMID 15670717
- Peters KL et al. (2002) IRF-3-dependent, NFkappa B- and JNK-independent activation of the 561 and IFN-beta genes in response to double-stranded RNA. Proc Natl Acad Sci U S A. PMID 11972054
- Smith WL (2005) Cyclooxygenases, peroxide tone and the allure of fish oil. Curr Opin Cell Biol. PMID 15780594
- Johnson MR et al. (1989) Radioassay of bile acid coenzyme A:glycine/taurine: N-acyltransferase using an n-butanol solvent extraction procedure. Anal Biochem. PMID 2610352
- Lööf L et al. (1978) Enzymatic sulphation of bile salts in human liver. Biochim Biophys Acta. PMID 698243
- Bates CJ et al. (2002) Selenium status and its correlates in a British national diet and nutrition survey: people aged 65 years and over. J Trace Elem Med Biol. PMID 11878747
- Selhub J. (1999) Homocysteine metabolism. Annu Rev Nutr. PMID 10448523
- Joensen AM et al. (2009) Dietary intake of total marine n-3 polyunsaturated fatty acids, eicosapentaenoic acid, docosahexaenoic acid and docosapentaenoic acid and the risk of acute coronary syndrome - a cohort study. Br J Nutr. PMID 19825219
- Betsholtz IH et al. (1995) Cytochrome P450 CYP27-catalyzed oxidation of C27-steroid into C27-acid. J Steroid Biochem Mol Biol. PMID 7577714
- Kalpakcioglu B et al. (2008) The interrelation of glutathione reductase, catalase, glutathione peroxidase, superoxide dismutase, and glucose-6-phosphate in the pathogenesis of rheumatoid arthritis. Clin Rheumatol. PMID 17912575
- . PMID 8301225
- Kilpatrick L et al. (1991) Inhibition of human neutrophil superoxide generation by alpha 1-antichymotrypsin. J Immunol. PMID 1848582
- Denis D et al. (1982) Synthesis and biological activities of leukotriene F4 and leukotriene F4 sulfone. Prostaglandins.. PMID 6300970
- Bohnenkamp HR et al. (2007) Synergism of Toll-like receptor-induced interleukin-12p70 secretion by monocyte-derived dendritic cells is mediated through p38 MAPK and lowers the threshold of T-helper cell type 1 responses. Cell Immunol. PMID 17927969
- Reilly IA et al. (1987) Inhibition of thromboxane formation in vivo and ex vivo: implications for therapy with platelet inhibitory drugs. Blood. PMID 3790723
- Galijasevic S et al. (2006) Myeloperoxidase metabolizes thiocyanate in a reaction driven by nitric oxide. Biochemistry. PMID 16430221
- Clifton PM et al. (1985) Effects of serum amyloid A protein (SAA) on composition, size, and density of high density lipoproteins in subjects with myocardial infarction. J Lipid Res. PMID 4086942
- Panee J et al. . PMID 17526492
- Brigelius-Flohé R (2006) Glutathione peroxidases and redox-regulated transcription factors. Biol Chem. PMID 17081103
- Kryukov GV et al. (2003) Characterization of mammalian selenoproteomes. Science. PMID 12775843
- Ben Jilani KE et al. (2007) Overexpression of selenoprotein H reduces Ht22 neuronal cell death after UVB irradiation by preventing superoxide formation. Int J Biol Sci. PMID 17389926
- Hoey L et al. (2009) Studies of biomarker responses to intervention with riboflavin: a systematic review. Am J Clin Nutr. PMID 19403631
- Lu J et al. (2009) Selenoproteins. J Biol Chem. PMID 18757362
- Al-Obaidi MK et al. (2000) Relationships between homocysteine, factor VIIa, and thrombin generation in acute coronary syndromes. Circulation. PMID 10653827
- Banning A et al. (2008) GPx2 counteracts PGE2 production by dampening COX-2 and mPGES-1 expression in human colon cancer cells. Antioxid Redox Signal. PMID 18479189
- White BA et al. (1981) Cofactor requiremets for 7 alpha-dehydroxylation of cholic and chenodeoxycholic acid in cell extracts of the intestinal anaerobic bacterium, Eubacterium species V.P.I. 13708. J Lipid Res. PMID 7276750
- Chatterjee S et al. (1987) UDPgalactose:glucosylceramide beta 1----4-galactosyltransferase activity in human proximal tubular cells from normal and familial hypercholesterolemic homozygotes. Biochim Biophys Acta. PMID 3099851
- Jiang LL et al. (1997) Physiological role of D-3-hydroxyacyl-CoA dehydratase/D-3-hydroxyacyl-CoA dehydrogenase bifunctional protein. J Biochem. PMID 9133619
- Hussein O et al. (1997) Dietary selenium increases cellular glutathione peroxidase activity and reduces the enhanced susceptibility to lipid peroxidation of plasma and low-density lipoprotein in kidney transplant recipients. Transplantation. PMID 9075838
- Becker BF (1993) Towards the physiological function of uric acid. Free Radic Biol Med. PMID 8325534
- Papp LV et al. (2007) From selenium to selenoproteins: synthesis, identity, and their role in human health. Antioxid Redox Signal. PMID 17508906
- Liu YY et al. (1999) Expression of glucosylceramide synthase, converting ceramide to glucosylceramide, confers adriamycin resistance in human breast cancer cells. J Biol Chem. PMID 9873062
- Stoffel W et al. . PMID 4386961
- Verrax J et al. (2008) The controversial place of vitamin C in cancer treatment. Biochem Pharmacol. PMID 18938145
- Mancini JA et al. (1993) 5-lipoxygenase-activating protein is an arachidonate binding protein. FEBS Lett. PMID 8440384
- Videla LA et al. (2006) Insulin resistance and oxidative stress interdependency in non-alcoholic fatty liver disease. Trends Mol Med. PMID 17049925
- Li YC et al. (2008) Structures of prostacyclin synthase and its complexes with substrate analog and inhibitor reveal a ligand-specific heme conformation change. J Biol Chem. PMID 18032380
- Galton DJ (1968) Lipogenesis in human adipose tissue. J Lipid Res. PMID 5637427
- Proctor PH. (1996) Free radicals, uric acid, and human disease. Free Radic Biol Med.. PMID 8846925
- Leung DW et al. (1998) Molecular cloning of two alternatively spliced forms of human phosphatidic acid phosphatase cDNAs that are differentially expressed in normal and tumor cells. DNA Cell Biol. PMID 9570154
- Jeong D et al. (2002) Selenoprotein W is a glutathione-dependent antioxidant in vivo. FEBS Lett. PMID 12062442
- Johnson J et al. (2007) Protein kinase Calpha is involved in interferon regulatory factor 3 activation and type I interferon-beta synthesis. J Biol Chem. PMID 17296604
- Gautier G et al. (2005) A type I interferon autocrine-paracrine loop is involved in Toll-like receptor-induced interleukin-12p70 secretion by dendritic cells. J Exp Med. PMID 15851485
- Huerta C et al. (2009) Structure and mechanism of a eukaryotic FMN adenylyltransferase. J Mol Biol. PMID 19375431
- Zheng L et al. (2004) Apolipoprotein A-I is a selective target for myeloperoxidase-catalyzed oxidation and functional impairment in subjects with cardiovascular disease. J Clin Invest. PMID 15314690
- Schäfer M et al. (2008) Oxidative stress in normal and impaired wound repair. Pharmacol Res. PMID 18617006
- Voelker DR (1997) Phosphatidylserine decarboxylase. Biochim Biophys Acta. PMID 9370338
- Traupe H et al. (2000) The Conradi-Hünermann-Happle syndrome is caused by mutations in the gene that encodes a 8- 7 sterol isomerase and is biochemically related to the CHILD syndrome. Eur J Dermatol. PMID 10980461
- Lykidis A et al. (2001) Overexpression of a mammalian ethanolamine-specific kinase accelerates the CDP-ethanolamine pathway. J Biol Chem. PMID 11044454
- Wang LH et al. (2002) Thromboxane synthase: structure and function of protein and gene. Prostaglandins Other Lipid Mediat. PMID 12432933
- Pikuleva IA et al. (2001) Putative helix F contributes to regioselectivity of hydroxylation in mitochondrial cytochrome P450 27A1. Biochemistry. PMID 11412116
- Cuebas DA et al. (2002) The role of alpha-methylacyl-CoA racemase in bile acid synthesis. Biochem J. PMID 11964182
- Paz K et al. (1997) A molecular basis for insulin resistance. Elevated serine/threonine phosphorylation of IRS-1 and IRS-2 inhibits their binding to the juxtamembrane region of the insulin receptor and impairs their ability to undergo insulin-induced tyrosine phosphorylation. J Biol Chem. PMID 9368067
- Bosschaerts T et al. (2008) Alternatively activated myeloid cells limit pathogenicity associated with African trypanosomiasis through the IL-10 inducible gene selenoprotein P. J Immunol. PMID 18424738
- Araya Z et al. (1999) 6alpha-hydroxylation of taurochenodeoxycholic acid and lithocholic acid by CYP3A4 in human liver microsomes. Biochim Biophys Acta. PMID 10216279
- Lu B et al. (2006) Cloning and characterization of a cDNA encoding human cardiolipin synthase (hCLS1). J Lipid Res. PMID 16547353
- Shields DJ et al. (2003) Membrane topography of human phosphatidylethanolamine N-methyltransferase. J Biol Chem. PMID 12431977
- Shchedrina VA et al. (2009) Structure-function relationships, physiological roles and evolution of mammalian ER-resident selenoproteins. Antioxid Redox Signal. PMID 19747065
- May JM et al. (1997) Reduction of dehydroascorbate to ascorbate by the selenoenzyme thioredoxin reductase. J Biol Chem. PMID 9278416
- Shigenaga MK et al. (1989) Urinary 8-hydroxy-2'-deoxyguanosine as a biological marker of in vivo oxidative DNA damage. Proc Natl Acad Sci U S A. PMID 2602371
- Gao Y et al. (2006) Activation of the selenoprotein SEPS1 gene expression by pro-inflammatory cytokines in HepG2 cells. Cytokine. PMID 16574427
- Guzik TJ et al. (2003) Nitric oxide and superoxide in inflammation and immune regulation. J Physiol Pharmacol.. PMID 14726604
- Barth E et al. (2007) Glucose metabolism and catecholamines. Crit Care Med. PMID 17713401
- Abello N et al. (2009) Protein tyrosine nitration: selectivity, physicochemical and biological consequences, denitration, and proteomics methods for the identification of tyrosine-nitrated proteins. J Proteome Res. PMID 19415921
- MacDonald IA et al. (1982) Formation of ursodeoxycholic acid from chenodeoxycholic acid by a 7 beta-hydroxysteroid dehydrogenase-elaborating Eubacterium aerofaciens strain cocultured with 7 alpha-hydroxysteroid dehydrogenase-elaborating organisms. Appl Environ Microbiol. PMID 6758698
- Cali JJ et al. (1991) Characterization of human sterol 27-hydroxylase. A mitochondrial cytochrome P-450 that catalyzes multiple oxidation reaction in bile acid biosynthesis. J Biol Chem. PMID 1708392
- Edmondson DE et al. (2001) The covalent FAD of monoamine oxidase: structural and functional role and mechanism of the flavinylation reaction. Antioxid Redox Signal. PMID 11761328
- Guan ZZ et al. (1999) Activity of phosphatidylethanolamine-N-methyltransferase in brain affected by Alzheimer's disease. Neurochem Int. PMID 10100195
- Engels F et al. (1998) Pharmacological inhibition of leukotriene actions. Pharm World Sci. PMID 9584338
- Youssef D et al. (2008) Fructosamine--an underutilized tool in diabetes management: case report and literature review. Tenn Med. PMID 19024248
- Aksoy E et al. (2005) Inhibition of phosphoinositide 3-kinase enhances TRIF-dependent NF-kappa B activation and IFN-beta synthesis downstream of Toll-like receptor 3 and 4. Eur J Immunol. PMID 15940673
- Shen W et al. (2008) Inhibition of TLR activation and up-regulation of IL-1R-associated kinase-M expression by exogenous gangliosides. J Immunol. PMID 18354163
- Lu C et al. (2006) Identification and characterization of selenoprotein K: an antioxidant in cardiomyocytes. FEBS Lett. PMID 16962588
- Salem N Jr et al. (1999) In vivo conversion of linoleic acid to arachidonic acid in human adults. Prostaglandins Leukot Essent Fatty Acids. PMID 10471130
- Brigelius-Flohé R (1999) Tissue-specific functions of individual glutathione peroxidases. Free Radic Biol Med. PMID 10569628
- Paul P et al. (1996) Purification and characterization of UDP-glucose:ceramide glucosyltransferase from rat liver Golgi membranes. J Biol Chem. PMID 8567691
- Bleys J et al. (2007) Serum selenium and diabetes in U.S. adults. Diabetes Care. PMID 17392543
- Whanger PD (2009) Selenoprotein expression and function-Selenoprotein W. Biochim Biophys Acta. PMID 19464347
- Sala A et al. (1990) Leukotriene E4 elimination and metabolism in normal human subjects. J Biol Chem. PMID 2174886
- Kim YI (2009) Role of the MTHFR polymorphisms in cancer risk modification and treatment. Future Oncol. PMID 19450180
- Matsukura S et al. (2006) Synthetic double-stranded RNA induces multiple genes related to inflammation through Toll-like receptor 3 depending on NF-kappaB and/or IRF-3 in airway epithelial cells. Clin Exp Allergy. PMID 16911361
- Heirman I et al. (2006) Blocking tumor cell eicosanoid synthesis by GP x 4 impedes tumor growth and malignancy. Free Radic Biol Med. PMID 16413410
- Kimura M et al. (1983) Purification and characterization of amino-acid N-choloyltransferase from human liver. Hoppe Seylers Z Physiol Chem. PMID 6884990
- Singh S et al. (2007) Properties of an unusual heme cofactor in PLP-dependent cystathionine beta-synthase. Nat Prod Rep. PMID 17534535
- Nakamura MT et al. (2004) Structure, function, and dietary regulation of delta6, delta5, and delta9 desaturases. Annu Rev Nutr. PMID 15189125
- Karthikeyan S et al. (2003) Ligand binding-induced conformational changes in riboflavin kinase: structural basis for the ordered mechanism. Biochemistry. PMID 14580199
- Jackowski S et al. (2005) CTP: Phosphocholine cytidylyltransferase: paving the way from gene to membrane. J Biol Chem. PMID 15536089
- Ferré P (2004) The biology of peroxisome proliferator-activated receptors: relationship with lipid metabolism and insulin sensitivity. Diabetes. PMID 14749265
- Holleran WM et al. . PMID 2246616
- Schnedl WJ et al. . PMID 11307174
- Fernandes-Costa F: Metz J. (1982) Vitamin B12 binders (transcobalamins) in serum. Crit Rev Clin Lab Sci.. PMID 6295699
- Helgerud P et al. (1981) Acyl-CoA:cholesterol acyltransferase in human small intestine: its activity and some properties of the enzymic reaction. J Lipid Res. PMID 6113262
- Agaugué S et al. (2006) 1-Methyl-tryptophan can interfere with TLR signaling in dendritic cells independently of IDO activity. J Immunol. PMID 16887964
- Wu D et al. (1998) Age-associated increase in PGE2 synthesis and COX activity in murine macrophages is reversed by vitamin E. Am J Physiol. PMID 9730949
- Maccarrone M et al. (2001) Vitamin E suppresses 5-lipoxygenase-mediated oxidative stress in peripheral blood mononuclear cells of hemodialysis patients regardless of administration route. Am J Kidney Dis. PMID 11325678
- Giera M et al. (2008) Lathosterol side chain amides: a new class of human lathosterol oxidase inhibitors. Steroids. PMID 18164739
- Marnett LJ (1999) Lipid peroxidation-DNA damage by malondialdehyde. Mutat Res. PMID 10064852
- Whitaker MO et al. (1979) Triene prostaglandins: prostaglandin D3 and icosapentaenoic acid as potential antithrombotic substances. Proc Natl Acad Sci U S A. PMID 230492
- Molnár I et al. (2002) Inhibition of type 2,5'-deiodinase by tumor necrosis factor alpha, interleukin-6 and interferon gamma in human thyroid tissue. Immunol Lett. PMID 11716958
- Köhrle J et al. (2005) Selenium, the thyroid, and the endocrine system. Endocr Rev. PMID 16174820
- Bailey JM et al. (1983) Characterization of 11-HETE and 15-HETE, together with prostacyclin, as major products of the cyclooxygenase pathway in cultured rat aorta smooth muscle cells. J Lipid Res. PMID 6418841
- Simmons DL et al. (2004) Cyclooxygenase isozymes: the biology of prostaglandin synthesis and inhibition. Pharmacol Rev. PMID 15317910
- Herbert V (1988) Vitamin B-12: plant sources, requirements, and assay. Am J Clin Nutr. PMID 3046314
- Bandarian V et al. (2002) Domain alternation switches B(12)-dependent methionine synthase to the activation conformation. Nat Struct Biol.. PMID 11731805
- Kimura T et al. (2005) Simultaneous determination of unbound thyroid hormones in human plasma using high performance frontal analysis with electrochemical detection. J Pharm Biomed Anal. PMID 15925209
- Arbogast S et al. (2009) Oxidative stress in SEPN1-related myopathy: from pathophysiology to treatment. Ann Neurol. PMID 19557870
- Abate A et al. (2000) Synergistic inhibition of cyclooxygenase-2 expression by vitamin E and aspirin. Free Radic Biol Med. PMID 11121721
- Ho AW et al. (2008) Tumor necrosis factor-alpha up-regulates the expression of CCL2 and adhesion molecules of human proximal tubular epithelial cells through MAPK signaling pathways. Immunobiology. PMID 18656701
- Inoue T et al. (2003) Mechanism of metal activation of human hematopoietic prostaglandin D synthase. Nat Struct Biol. PMID 12627223
- Stoffel W et al. (1968) Metabolism of sphingosine bases. 8. Distribution, isolation and properties of D-3-oxosphinganine reductase. Stereospecificity of the NADPH-dependent reaction of 3-oxodihydrospingosine (2-amino-1-hydroxyoctadecane-3-one). Hoppe Seylers Z Physiol Chem. PMID 4387676
- Eklund CM (2009) Proinflammatory cytokines in CRP baseline regulation. Adv Clin Chem. PMID 19803417
- Lijnen HR (2001) Elements of the fibrinolytic system. Ann N Y Acad Sci. PMID 11460480
- Bierbach H (1980) Studies on long chain fatty acid:CoA ligase from human small intestine. Gut. PMID 7429333